# 4-hydroxybenzoate:NADPH oxidoreductase (brominating, decarboxylating)
KEGG reaction R12013

[Equation]
4-Hydroxybenzoate + 2 NADPH + 2 Bromide + 2 Oxygen + 4 H+ <=> 2,4-Dibromophenol + 2 NADP+ + CO2 + 4 H2O

[Compounds]
* H2O (C00001, H2O)
* NADPH (C00005, C21H30N7O17P3)
* NADP+ (C00006, C21H29N7O17P3)
* Oxygen (C00007, O2)
* CO2 (C00011, CO2)
* H+ (C00080, H)
* 4-Hydroxybenzoate (C00156, C7H6O3)
* Bromide (C01324, Br)
* 2,4-Dibromophenol (C14521, C6H4Br2O)

[Enzymes]
* 4-hydroxybenzoate brominase (decarboxylating) (EC 1.14.19.55)

[Comment]
* two-step reaction (see R12015+R12016)

[Cross-references]
* RHEA: 56351
